Organism: Homo sapiens
Source: PhosphoSitePlus regulatory sites

Modified sites with a known effect (1):
- T73 phosphorylation: MYSHDGNtDEPEWVK | function: intracellular localization | process: transcription, induced; cytoskeletal reorganization | note: nuclear localization, facilitates filopodia formation | PMID 24136234

Protein: CALU (calumenin)
Protein type: Calcium-binding; Secreted; Secreted, signal peptide
UniProt: O43852-15
